Pathway: phosphatidylethanolamine biosynthesis
Organism: Halalkalibacterium halodurans (strain ATCC BAA-125 / DSM 18197 / FERM 7344 / JCM 9153 / C-125) (Bacillus halodurans)

Class: Phospholipid metabolism

Sub-pathway: phosphatidylethanolamine from CDP-diacylglycerol
Step 2 of 2: Phosphatidylserine decarboxylase proenzyme, gene psd (BH1311), UniProt Q9KDA3, EC 4.1.1.65
  a 1,2-diacyl-sn-glycero-3-phospho-L-serine + H(+) = a 1,2-diacyl-sn-glycero-3-phosphoethanolamine + CO2 [RHEA:20828]
  Cofactors: pyruvate
  Location: Cell membrane; Peripheral membrane protein
  Function: Catalyzes the formation of phosphatidylethanolamine (PtdEtn) from phosphatidylserine (PtdSer).
  Evidence for the pathway: by sequence model
